manoyl oxide synthase
EC 4.2.3.190
Class: Lyases > Carbon-oxygen lyases > Acting on phosphates
Systematic name: (13E)-8alpha-hydroxylabd-13-en-15-yl-diphosphate diphosphate-lyase (manoyl-oxide-forming)
Also called: GrTPS6; CfTPS3; CfTPS4; MvELS

Reaction
- (13E)-8alpha-hydroxylabd-13-en-15-yl diphosphate = manoyl oxide + diphosphate

Reactions in KEGG
- Copal-8-ol diphosphate <=> Manoyl oxide + Diphosphate (R11857)

Substrates
- (13E)-8alpha-hydroxylabd-13-en-15-yl diphosphate

Products
- manoyl oxide; diphosphate

Comment
- Manoyl oxide is found in many plants. This enzyme has been isolated from the plants, Grindelia hirsutula (gum weed), Plectranthus barbatus (forskohlii) and Marrubium vulgare (white horehound).

History
- EC 4.2.3.190 created 2017

References
- Zerbe P et al. Gene discovery of modular diterpene metabolism in nonmodel systems. Plant Physiol 162:1073-91 (2013) PMID:23613273
- Pateraki I et al. Manoyl oxide (13R), the biosynthetic precursor of forskolin, is synthesized in specialized root cork cells in Coleus forskohlii. Plant Physiol 164:1222-36 (2014) PMID:24481136
- Zerbe P et al. Diterpene synthases of the biosynthetic system of medicinally active diterpenoids in Marrubium vulgare. Plant J 79:914-27 (2014) PMID:24990389
